SARS-CoV-2 post-fusion S2 Spike complex
Organism: Severe acute respiratory syndrome coronavirus 2
Complex Portal accession: CPX-7043
Assembly: Homotrimer

Post-fusion Spike protein complex of the SARS-CoV-2 coronavirus consisting of three chains of the S2 domain. Cell entry via binding of Spike to the ACE2 receptor (CPX-5683) relies on two proteolytic cleavage events facilitated by host proteases, such as furin (P09958) and TMPRSS2 (O15393): the first cleavage occurs at the S1/S2 site, the second at the S2' site. Cleavage at the S1/S2 site can occur prior to exit from an infected cell or once bound to ACE2 on the surface of a new host cell. Cleavage at the S2' site occurs only on the surface of the new host cell. While furin is active in the Golgi and on the plasma membrane and can cleave Spike at both cleavage sites, TMPRSS2 only facilitates S2' cleavage on the plasma membrane. While cleaved Spike (CPX-5682) greatly enhances viral entry into the host cell, it is not strictly required for infection and not all Spike complexes on the viral surface are cleaved (CPX-7042). Alternatively, virions can enter the cell via the endosomal pathway and the use of an alternative protease, e.g. cathepsin L (P07711). Some variants of Spike carry mutations in the furin cleavage site that increases the proportion of cleaved Spike complexes which is linked to a higher infectivity of these variants.

Properties: The Spike protein (CPX-7042) is cleaved by a host protease, e.g. furin (P09958), into S1 and S2 chains at the sequence motif R-X-R/K-R, where X can be any amino acid residue (CPX-5682). The cleavage alters the conformation of Spike and, once bound to the host cell via its receptor ACE2 (CPX-5683), an S2' cleavage site is exposed to a second host protease, e.g. TMPRSS2 (O15393), on the cell surface of a new host cell. This second cleavage exposes a run of hydrophobic amino acids in S2 that rapidly buries itself in the host cell membrane. Next, the S1 domains appear to spontaneously dissociate from the complex while the S1/S2-S2' fragment remains an integral part of this complex. This allows the tightly packed S2 trimer to stretch out into a long central three-stranded coiled-coil which subsequently folds back onto itself to form a six-helix bundle structure. Acting like a SNARE complex, this forces the viral and cell membranes to fuse.

Gene Ontology: viral envelope (GO:0019031); positive regulation of viral entry into host cell (GO:0046598); membrane fusion (GO:0061025)

Components:
1. S processed chain (Spike glycoprotein, UniProt P0DTC2-PRO_0000449648), 3 copies

Disease: Severe acute respiratory syndrome (SARS) [EFO:0000694]: A viral respiratory infection caused by the SARS coronavirus. It is transmitted through close person-to-person contact. It is manifested with high fever, headache, dry cough and myalgias. It may progress to pneumonia and cause death.
Reactome: R-COV-9694413, R-COV-9698995, R-COV-9694756
PDB structures: 6lxt
EMDB maps: EMD-22293
Evidence: physical interaction evidence used in manual assertion (ECO:0000353); intact:EBI-25503580
References: PMID 32694201, PMID 32231345